Caption: JAK inhibitors targeting JAKs of type I and II receptors. Based on cytokine profile inhibition of JAK/STAT pathway, diverse biological consequences are observed. Inhibition of JAK attached to γ-chain receptor resulting either in beneficial (blocking IL-15, high concentration mediated IL-2 transmission) or detrimental (inhibition of beneficial activity of low IL-2-impaired tissue healing and repair). Inhibition of JAK fused with gp130 receptor reduces IL-6 level. Based on the pathophysiological circumstances, reduced level of IL-6 may contribute to the reduction of heart survival pathway activity or favorably modify heart failure pathway. As far as IL-12 operating via p40 receptor subunit is concerned, inhibition of JAK results in reduction of IL-12-mediated signaling and exerts favorable effects on the cardiovascular system halting progression of atherosclerosis, reducing risk of developing ischemic cardiomyopathy, and myocardial fibrosis. Inhibition of JAK/STAT system transmitting signal from interferon receptor results in reduction of activity of IFN-dependent genes that translates directly to the reduction of foam cell formation and halting progression of atherosclerosis. Finally, some negative consequences may arise as the result of erythropoietin blockade with subsequent anemia development (indirectly contributing to worsening of heart function).
Paper: Clinical Aspects of Janus Kinase (JAK) Inhibitors in the Cardiovascular System in Patients with Rheumatoid Arthritis. Przemysław J. Kotyla, et al. Int J Mol Sci. 2020 Oct;21(19):7390. PMC7583966, F2
Pathway figure: JAK inhibitors targeting JAKs of type I and II receptors
